Complex: MERS-CoV uncleaved Spike protein complex
Organism: Human betacoronavirus 2c EMC/2012
Complex Portal accession: CPX-7090
Assembly: Homotrimer

Spike protein complex of the MERS coronavirus that binds to human receptor DPP4 (P27487). Cell entry via binding of Spike to the DPP4 receptor (CPX-5768) relies on two proteolytic cleavage events facilitated by host proteases, such as furin (P09958) and TMPRSS2 (O15393): the first cleavage occurs at the S1/S2 site, the second at the S2' site. Cleavage at the S1/S2 site can occur prior to exit from an infected cell or once bound to DPP4 on the surface of a new host cell. Cleavage at the S2' site occurs only on the surface of the new host cell. While furin is active in the Golgi and on the plasma membrane and can cleave Spike at both cleavage sites, TMPRSS2 only facilitates S2' cleavage on the plasma membrane. While cleaved Spike (CPX-5767) greatly enhances viral entry into the host cell, it is not strictly required for infection and not all Spike complexes on the viral surface are cleaved. Alternatively, virions can enter the cell via the endosomal pathway and the use of an alternative protease, e.g. cathepsin L (P07711). Some variants of Spike carry mutations in the furin cleavage site that increases the proportion of cleaved Spike complexes which is linked to a higher infectivity of these variants.

Properties: The Spike protein is cleaved by a host protease, e.g. furin (P09958), into S1 and S2 chains at the sequence motif R-X-R/K-R, where X can be any amino acid residue (CPX-5767). The cleavage alters the conformation of Spike and, once bound to the host cell via its receptor DPP4 (CPX-5769), an S2' cleavage site is exposed to a second host protease, e.g. TMPRSS2 (O15393), on the cell surface of a new host cell. This second cleavage exposes a run of hydrophobic amino acids that rapidly buries itself in the host cell membrane. Next, the S1 domains appear to spontaneously dissociate from the complex while the S1/S2-S2' fragment remains an integral par of this complex. This allows the tightly packed S2 trimer to stretch out into a long central three-stranded coiled-coil which subsequently folds back onto itself to form a six-helix bundle structure. Acting like a SNARE complex, this forces the viral and cell membranes to fuse.

Gene Ontology: positive regulation of viral entry into host cell (GO:0046598); membrane fusion (GO:0061025); receptor-mediated virion attachment to host cell (GO:0046813); viral envelope (GO:0019031); host cell surface receptor binding (GO:0046789)

Components:
1. S (UniProt K0BRG7), 3 copies

Disease: Coronavirus infectious disease [EFO:0007224]: results in infection in animals and humans, has material basis in coronaviruses, which are transmitted by droplet spread of respiratory secretions or transmitted by ingestion of contaminated food.
PDB structures: 5x5c, 6q04, 6q05, 6q06, 6q07
EMDB maps: EMD-20542, EMD-20543, EMD-20544, EMD-20545, EMD-6706
Evidence: physical interaction evidence used in manual assertion (ECO:0000353); intact:EBI-16040719
References: PMID 23831647, PMID 28393837, PMID 23486063, PMID 32288963, PMID 31792450